Causal activity model. Organism: Saccharomyces cerevisiae S288C.

1. ATPase inhibitor activity, enabled by NSE5 [direct assay: PMID 34191293]
   input: CPX-1364 [PMID 34191293]
   part of: chromosome separation
   directly regulates step 3 (CPX-1364 DNA binding)

2. ATPase inhibitor activity, enabled by KRE29 [direct assay: PMID 34191293]
   input: CPX-1364 [PMID 34191293]
   part of: chromosome separation
   directly regulates step 3 (CPX-1364 DNA binding)

3. DNA binding, enabled by CPX-1364 [direct assay: PMID 34191293]
   part of: chromosome separation [PMID 34191293]

Gene products: CPX-1364, KRE29, NSE5

Model: enabled by NSE5 Scer